1-hexadecanoyl-2,3-di-(9Z)-octadecenoyl-sn-glycerol + H2O = 1-hexadecanoyl-3-(9Z)-octadecenoyl-sn-glycerol + (9Z)-octadecenoate + H(+)
Rhea reaction RHEA:38647

Left side:
- 1-hexadecanoyl-2,3-di-(9Z)-octadecenoyl-sn-glycerol [1-palmitoyl-2,3-dioleoyl-sn-glycerol]: CHEBI:75847; formula C55H102O6, charge 0; SMILES CCCCCCCC/C=C\CCCCCCCC(=O)OC[C@@H](COC(=O)CCCCCCCCCCCCCCC)OC(=O)CCCCCCC/C=C\CCCCCCCC
- H2O [water]: CHEBI:15377; formula H2O, charge 0; SMILES O
Right side:
- 1-hexadecanoyl-3-(9Z)-octadecenoyl-sn-glycerol [1-palmitoyl-3-oleoyl-sn-glycerol]: CHEBI:75868; formula C37H70O5, charge 0; SMILES CCCCCCCC/C=C\CCCCCCCC(=O)OC[C@H](O)COC(=O)CCCCCCCCCCCCCCC
- (9Z)-octadecenoate [oleate]: CHEBI:30823; formula C18H33O2, charge -1; SMILES CCCCCCCC/C=C\CCCCCCCC(=O)[O-]
- H(+) [hydron]: CHEBI:15378; formula H, charge 1; SMILES [H+]
Reaction SMILES (left to right): CCCCCCCC/C=C\CCCCCCCC(=O)OC[C@@H](COC(=O)CCCCCCCCCCCCCCC)OC(=O)CCCCCCC/C=C\CCCCCCCC.[H]O[H]>>CCCCCCCC/C=C\CCCCCCCC(=O)OC[C@H](O)COC(=O)CCCCCCCCCCCCCCC.CCCCCCCC/C=C\CCCCCCCC(=O)[O-].[H+]
Status: approved, chemically balanced.

Enzymes curated in Swiss-Prot (4 proteins, 4 organisms):
- Mus musculus (Mouse): Pnpla2, Patatin-like phospholipase domain-containing protein 2 (Q8BJ56; physiological direction left-to-right; experimental; PMID:23066022)
- Bos taurus (Bovine): PNPLA2, Patatin-like phospholipase domain-containing protein 2 (Q2KI18; physiological direction left-to-right; by similarity)
- Homo sapiens (Human): PNPLA2, Patatin-like phospholipase domain-containing protein 2 (Q96AD5; physiological direction left-to-right; by similarity)
- Rattus norvegicus (Rat): Pnpla2, Patatin-like phospholipase domain-containing protein 2 (P0C548; physiological direction left-to-right; by similarity)

Literature: PMID:23066022
